MNXR131746: 4-hydroxy-2-oxovalerate aldolase

Reaction: 4-Hydroxy-2-oxo-5-methylhexanoate = H(+) + pyruvate + 2-methylpropanal
Mass and charge balanced.
EC numbers: 4.1.2; 4.1.3.39 (4-hydroxy-2-oxovalerate aldolase)

The same reaction in each source database:
- SABIO-RK 13094: Pyruvate + 2-Methylpropanal = 4-Hydroxy-2-oxo-5-methylhexanoate
